Protein: RCE1
Species: Saccharomyces cerevisiae S288C
Database: Gene Ontology annotations (SGD)
Regulator gene: S000004887, CAAX prenyl protease

Targets (1):
- MFA1 (S000002869), mating pheromone a: target of metalloendopeptidase activity, direct assay, PMID 17942791
